Reaction: Purine-Ribonucleosides + H2O = aldehydo-D-ribose + a purine nucleobase
Not balanced or not checked.
Compounds:
- Purine-Ribonucleosides (MNXM730852; seedM:cpd27998), C5H9O4*, charge 0, SMILES [*][C@@H]1O[C@H](CO)[C@@H](O)[C@H]1O
- H2O (WATER; mnx:WATER), H2O, charge 0, SMILES [H]O[H]
- aldehydo-D-ribose (MNXM732918; chebi:47014), C5H10O5, charge 0, SMILES O=C[C@H](O)[C@H](O)[C@H](O)CO
- a purine nucleobase (MNXM79744; chebi:26386), C5H3N4*2, charge 0, SMILES [*]C1=NC2=C(N=CN2)C(=[*])N1

The same reaction in each source database:
- ModelSEED: H2O + Purine-Ribonucleosides = Purine-Bases + RIBOSE

Names: purine nucleosidase; IAG-NH; IAG-nucleoside hydrolase; N-D-ribosylpurine ribohydrolase; N-ribosyl purine ribohydrolase; PURINE-NUCLEOSIDASE-RXN.c; inosine-adenosine-guanosine preferring nucleoside hydrolase; nucleosidase (misleading); nucleosidase g; nucleoside hydrolase (misleading); purine beta-ribosidase; purine nucleoside hydrolase; purine ribonucleosidase; purine-nucleoside ribohydrolase; purine-specific nucleoside N-ribohydrolase; ribonucleoside hydrolase (misleading)
EC numbers: 3.2.2.1 (purine nucleosidase)
Source identifiers: ModelSEED rxn20636
MetaNetX MNXR175673
